dTDP-4-deoxy-4-[(S)-3-hydroxybutanoylamino]-alpha-D-quinovose (cpd46366) in ModelSEED biochemistry

formula C20H31N3O16P2, charge -2, mass 631.423; SMILES Cc1cn([C@H]2C[C@H](O)[C@@H](COP(=O)([O-])OP(=O)([O-])O[C@H]3O[C@H](C)[C@@H](NC(=O)C[C@H](C)O)[C@H](O)[C@H]3O)O2)c(=O)[nH]c1=O; InChIKey PSHLANAOTIBYPZ-LWGDBZCBSA-L

Synonyms: dTDP-4,6-dideoxy-4-[(S)-3-hydroxybutanoylamino]-alpha-D-glucose; dTDP-D-Quip4N(S3HOBut); dTDP-D-Quip4NBuS3OH; dTDP-D-Quip4NSHB

MetaCyc CPD-24428

Formed in:
- (S)-3-Hydroxybutyryl-CoA + dTDP-4-amino-4,6-dideoxy-D-glucose <=> CoA + H+ + dTDP-4-deoxy-4-[(S)-3-hydroxybutanoylamino]-alpha-D-quinovose (rxn59921)
Consumed in:
- dTDP-4-deoxy-4-[(S)-3-hydroxybutanoylamino]-alpha-D-quinovose + beta-D-GalNAc-(1->4)-alpha-L-Rha-(1->3)-alpha-D-GlcNAc6Ac-PP-Und <=> H+ + dTDP + alpha-DQui4NBuS3OH-(1->4)-beta-D-GalNAc-(1->4)-alpha-L-Rha-(1->3)-alpha-D-GlcNAc6Ac-PP-Und (rxn58958)